Text mining of the figure suggests these Homo sapiens genes: IL1B, RHOA, IGF1, IL33, BDNF

Caption: The interplay between neurons and glia in various conditions. Neuroprotective functions of activated microglia are the elimination of Aβ plaque, release of neuroprotective cytokines, and synapse pruning. However, when it turns into a neurotoxic way, it causes hyperactivation of synapse engulfment, the release of neurotoxic factors, and the involvement of tau pathology. Microglia and astrocytes can reciprocally activate each other either in the neuroprotective or neurotoxic pathway. Not only cytokines or toxins but also microRNAs can modulate the functional conversion of glia. Some ion channel expressions also contribute to the modification. NO—nitric oxide; TNF—tumor necrosis factor; IL—interleukin; LPS—lipopolysaccharides; INF—interferon; IGF—insulin growth factor; BDNF—human brain-derived neurotrophic factor; VEGF—vascular endothelial growth factor; Kv—voltage-gated potassium channels; Kir—inward-rectifier potassium channels; HCN—hyperpolarization-activated cyclic nucleotide-gated channels. NO—nitric oxide; TNF—tumor necrosis factor; IL—interleukin; LPS—lipopolysaccharides; INF—interferon; IGF—insulin growth factor; BDNF—human brain-derived neurotrophic factor; VEGF—vascular endothelial growth factor; Kv—voltage-gated potassium channels; Kir—inward-rectifier potassium channels; HCN—hyperpolarization-activated cyclic nucleotide-gated channels.
Paper: Deleterious Alteration of Glia in the Brain of Alzheimer’s Disease. Eunyoung Kim, et al. Int J Mol Sci. 2020 Sep;21(18):6676. PMC7555758, F1
Pathway figure: Interplay between neurons and glia in various conditions
